# cyanohydrin beta-glucosyltransferase
EC 2.4.1.85
Class: Transferases > Glycosyltransferases > Hexosyltransferases
Systematic name: UDP-alpha-D-glucose:(S)-4-hydroxymandelonitrile beta-D-glucosyltransferase (configuration-inverting)
Also called: uridine diphosphoglucose-p-hydroxymandelonitrile glucosyltransferase; UDP-glucose-p-hydroxymandelonitrile glucosyltransferase; uridine diphosphoglucose-cyanohydrin glucosyltransferase; uridine diphosphoglucose:aldehyde cyanohydrin beta-glucosyltransferase; UDP-glucose:(S)-4-hydroxymandelonitrile beta-D-glucosyltransferase; UGT85B1; UDP-glucose:p-hydroxymandelonitrile-O-glucosyltransferase; UDP-D-glucose:(S)-4-hydroxymandelonitrile beta-D-glucosyltransferase

Reaction:
* UDP-alpha-D-glucose + (S)-4-hydroxymandelonitrile = UDP + (S)-4-hydroxymandelonitrile beta-D-glucoside

Reactions in KEGG:
* UDP-glucose + Cyanohydrin <=> Cyanoglycoside + UDP (R04948)
* UDP-glucose + (S)-4-Hydroxymandelonitrile <=> UDP + Dhurrin (R04296)

Substrates:
* UDP-alpha-D-glucose; (S)-4-hydroxymandelonitrile

Products:
* UDP; (S)-4-hydroxymandelonitrile beta-D-glucoside

Pathways:
* Cyanoamino acid metabolism (map00460)
* Metabolic pathways (map01100)
* Biosynthesis of secondary metabolites (map01110)

Comment:
* Acts on a wide range of substrates in vitro, including cyanohydrins, terpenoids, phenolics, hexanol derivatives and plant hormones, in a regiospecific manner [3]. This enzyme is involved in the biosynthesis of the cyanogenic glucoside dhurrin in sorghum, along with EC 1.14.14.36, tyrosine N-monooxygenase and EC 1.14.14.37, 4-hydroxyphenylacetaldehyde oxime monooxygenase. This reaction prevents the disocciation and release of toxic hydrogen cyanide [3].

Orthologs:
* cyanohydrin beta-glucosyltransferase (UGT85B1, K13030)

History:
* EC 2.4.1.85 created 1976, modified 2005

References:
* Reay PF and Conn EE. The purification and properties of a uridine diphosphate glucose: aldehyde cyanohydrin beta-glucosyltransferase from sorghum seedlings. J Biol Chem 249:5826-30 (1974) PMID:4416442
* Jones PR et al. The UDP-glucose:p-hydroxymandelonitrile-O-glucosyltransferase that catalyzes the last step in synthesis of the cyanogenic glucoside dhurrin in Sorghum bicolor. Isolation, cloning, heterologous expression, and substrate specificity. J Biol Chem 274:35483-91 (1999) PMID:10585420
* Hansen KS et al. The in vitro substrate regiospecificity of recombinant UGT85B1, the cyanohydrin glucosyltransferase from Sorghum bicolor. Phytochemistry 64:143-51 (2003) PMID:12946413
* Busk PK and Moller BL. Dhurrin synthesis in sorghum is regulated at the transcriptional level and induced by nitrogen fertilization in older plants. Plant Physiol 129:1222-31 (2002) PMID:12114576
* Kristensen C et al. Metabolic engineering of dhurrin in transgenic Arabidopsis plants with marginal inadvertent effects on the metabolome and transcriptome. Proc Natl Acad Sci U S A 102:1779-84 (2005) PMID:15665094
